Plip, PTEN-like phosphatase (Drosophila melanogaster)
=====================================================

Lipid-related gene in the LIPID MAPS Proteome Database (LMP009094). Gene ID 42807. UniProt Q86BN8.

Synonyms: 150466_at; CG10371; Dmel\CG10371; plip; PLIP
Map Location: 95B1-95B1
GO function: protein tyrosine phosphatase activity (IEA); protein tyrosine/serine/threonine phosphatase activity (IEA)
Domains: Dual specificity phosphatase; Dual specificity phosphatase, catalytic domain; Protein-tyrosine phosphatase, active site; Protein-tyrosine phosphatase-like; Protein-tyrosine/Dual specificity phosphatase